iEC1368_DH5a: Benzoate degradation
Organism: Escherichia coli DH5[alpha]
1 reaction and 1 gene.
The model file names no subsystems; reactions are grouped by the subsystem or pathway that their identifiers have in BiGG, VMH, KEGG or MetaCyc, so a group may be only a fragment of its pathway.

1. 3-oxoadipyl-CoA thiolase (3OXCOAT), EC 2.3.1.16, 2.3.1.174
   CoA + 3-Oxoadipyl-CoA → Acetyl-CoA + Succinyl-CoA  (cytosol)
   Genes: PaaJ [locus_3983]
   Rhea 19482, 19483; KEGG R00829; MetaNetX MNXR94967